Pathway figure: General representation of senotherapeutics and their action pathways
Paper: Integrative Approaches to Treating Cellular Senescence in Kidney Disease. Tomoka Misawa, et al. Adv Sci (Weinh). 2026 Apr;13(21). PMC13073271, F2
Automatic matches of the figure's words to Homo sapiens gene names (unchecked): BAX, SRC, FOXO4, SIRT1, STAT3

Caption: General representation of senotherapeutics and their action pathways. Senolytics induce apoptosis in senescent cells by disrupting pro‐survival mechanisms. (i) B‐cell lymphoma 2 (BCL‐2) inhibitors promote mitochondrial outer membrane permeabilization (MOMP) while heat shock protein 90 (HSP90) inhibitors, quercetin (phosphatidylinositol 3‐kinase/protein kinase B; PI3K/Akt), and dasatinib (proto‐oncogene tyrosine‐protein kinase; SRC) target upstream survival signaling. (ii) Nuclear pathways, including tumor protein 53/forkhead box protein O4 (p53/FOXO4) and NF‐κB, are disrupted by p53 inhibitors and fisetin, further sensitizing cells to apoptosis. Senomorphics, in contrast, modulate senescent cells without inducing apoptosis, primarily by suppressing SASP production. NF‐κB inhibition prevents SASP gene transcription, reducing inflammatory cytokines. (iii) Metformin inhibits NF‐κB, mTORC1, and signal transducer and activator of transcription 3 (STAT3) while promoting SIRT1 activation and DNA repair. (iv) SIRT1 activators (resveratrol, SRT1720) further suppress inflammation via NF‐κB. (v) Rapamycin exerts senomorphic effects by selectively inhibiting mTORC1, though off‐target effects on mTORC2 may occur
